Regulon: SufR regulon
Species: Prochlorococcus marinus str. MIT 9313
Database: RegPrecise 3
Biological process: Iron-sulfur cluster biogenesis
Effector: Iron-sulfur cluster redox state
Regulator family: [Other]
Regulator locus tag: PMT1607
Regulog: SufR - Cyanobacteria
Regulator type: Transcription factor
Regulation mode: repressor
Size: 5 genes in 2 operons
Method: comparative genomics reconstruction; positions are relative to the first gene's start codon

Regulated operons:
- sufR. Site: AAACGAAACCTATTGGTTTCGTTT at -204 (score 5). Genes: sufR (PMT1607): Iron-sulfur cluster biogenesis regulator SufR in Cyanobacteria.
- sufB-sufC-sufD-sufS. Site: AAACGAAACCAATAGGTTTCGTTT at -194 (score 5). Genes: sufB (PMT1606): Iron-sulfur assembly protein; sufC (PMT1605): Iron-sulfur assembly ATPase; sufD (PMT1604): Iron-sulfur assembly protein; sufS (PMT1603): Cysteine desulfurase (EC 2.8.1.7).
